tetramethylpyrazine degradation

Source: MetaCyc pathway diagram

Identifier: PWY-7403

Processes:
1. NAD(P)H + O2 + H+ + 2,3,5,6-tetramethylpyrazine => NAD(P)+ + (Z)-N,N'-(but-2-ene-2,3-diyl)diacetamide
   catalysed by: tetramethylpyrazine oxygenase system (TpdD, TpdB, TpdA)
2. H2O + (Z)-N,N'-(but-2-ene-2,3-diyl)diacetamide => N-(3-oxobutan-2-yl)acetamide + acetamide
   catalysed by: TpdC
3. H+ + NADPH + N-(3-oxobutan-2-yl)acetamide => N-(3-hydroxybutan-2-yl)acetamide + NADP+
   catalysed by: TpdE
4. N-(3-hydroxybutan-2-yl)acetamide + H2O => 3-amino-2-butanol + acetate
5. 3-amino-2-butanol + O2 + H2O => ammonium + 4 CO2
